Rrp12: innate immunity interactions
Curated in InnateDB. Organism: Mus musculus.

Stat4 interacts with Rrp12 (transcriptional regulation; Rrp12 dna). chromatin immunoprecipitation array, CD4-positive helper T cell, PMID 19710469